Pathway: dUMP biosynthesis
Organism: Acinetobacter baumannii (strain ACICU)

Class: Pyrimidine metabolism

Sub-pathway: dUMP from dCTP (dUTP route)
Step 1 of 2: dCTP deaminase, gene dcd (ACICU_00743), UniProt B2HUI0, EC 3.5.4.13
  dCTP + H2O + H(+) = dUTP + NH4(+) [RHEA:22680]
  Evidence for the pathway: by sequence model
Step 2 of 2: Deoxyuridine 5'-triphosphate nucleotidohydrolase, gene dut (ACICU_00837), UniProt B2HV28, EC 3.6.1.23
  dUTP + H2O = dUMP + diphosphate + H(+) [RHEA:10248]
  Cofactors: Mg(2+)
  Function: This enzyme is involved in nucleotide metabolism: it produces dUMP, the immediate precursor of thymidine nucleotides and it decreases the intracellular concentration of dUTP so that uracil cannot be incorporated into DNA.
  Evidence for the pathway: by sequence model
